Maduropeptin biosynthetic gene cluster (DoBISCUIT) (part 1 of 3)

Organism: Actinomadura madurae; strain ATCC 39144

Genes, in cluster order
- Madu_00010 (AY271660 6459-7793, +): putative oxygenase. 5.1 general function
- Madu_00020 (AY271660 9065-7854, -): putative oxygenase. 5.1 general function
  note: mdp orf-4
  PMID 17918933: Characterization of the maduropeptin biosynthetic gene cluster from Actinomadura madurae ATCC 39144 supporting a unifying paradigm for enediyne biosynthesis. (J Am Chem Soc. , 2007) Curator's comment: Maduropeptin生合成遺伝子クラスターの報告 orf(-4): Dioxygenase Maduropeptin生合成遺伝子クラスターは、遺伝子産物の推定機能よりmdpA1からmdpE2までとしている。 このORFについて機能解析はしていない。 Related Reference ACC A5HV13 PmId PMID 17516050: Purification, characterization and gene cloning of isoeugenol-degrading enzyme from Pseudomonas putida IE27. (Arch Microbiol. , 2007) Curator's comment: Pseudomonas putida_iso Isoeugenol monooxygenase [26%id, 7e-12] ligninに関連するフェニルプロパノイドのisoeugenol分解酵素についての報告。 酸素原子ひとつを取り込んで分解することが確認されている。 dioxygenaseと配列は似ているがmonooxygenaseであるとしている。 なお、真核のcarotenoid dioxygenaseも2002年にdioxygenaseではなくmonooxygenaseであることが実験で明らかとなった、との記述あり。
- Madu_00030 (AY271660 9140-9820, +): putative TetR family transcriptional regulator. 5.1 general function
  note: mdp orf-3
  PMID 17918933: Characterization of the maduropeptin biosynthetic gene cluster from Actinomadura madurae ATCC 39144 supporting a unifying paradigm for enediyne biosynthesis. (J Am Chem Soc. , 2007) Curator's comment: Maduropeptin生合成遺伝子クラスターの報告 orf(-3): Transcriptional repressor Maduropeptin生合成遺伝子クラスターは、遺伝子産物の推定機能よりmdpA1からmdpE2までとしている。 このORFについて機能解析はしていない。 Family/Domain FD IPR001647 Curator's comment: [IPR001647] DNA-binding HTH domain, TetR-type (Domain)
- Madu_00040 (AY271660 11536-9863, -): putative acyl-CoA carboxylase beta subunit. 5.1 general function
  note: mdp orf-2
  PMID 17918933: Characterization of the maduropeptin biosynthetic gene cluster from Actinomadura madurae ATCC 39144 supporting a unifying paradigm for enediyne biosynthesis. (J Am Chem Soc. , 2007) Curator's comment: Maduropeptin生合成遺伝子クラスターの報告 orf(-2): Methylmalonyl-CoA decarboxylase Maduropeptin生合成遺伝子クラスターは、遺伝子産物の推定機能よりmdpA1からmdpE2までとしている。 このORFについて機能解析はしていない。 Related Reference ACC O86517 PmId PMID 11526020: Role of an essential acyl coenzyme A carboxylase in the primary and secondary metabolism of Streptomyces coelicolor A3(2). (Appl Environ Microbiol. , 2001) PMID 12048195: Kinetic and structural analysis of a new group of Acyl-CoA carboxylases found in Streptomyces coelicolor A3(2). (J Biol Chem. , 2002) Curator's comment: Streptomyces coelicolor_AccB(SCO5535) Putative carboxyl transferase [PMID:11526020] 論文で示されているAL031124は、AL939124で置換されている。 このfragmentに含まれるcarboxyl transferaseはこのORFのみ。 周りの並びも論文のfigureに一致するので、論文中のAccBがこのentryに相当すると判断した。 propionyl-CoA carboxylase(PCC)のbeta subunit pccBを使って、accBE genesをクローニング。 異種性発現でacyl-CoA carboxylase (ACCase)活性を確認。 --- [PMID:12048195] S.coelicolor由来の2つのacyl-CoA carboxylasesを精製されたcomponentで再構成。 新しいepsilon subunit(PccE, AccE)があると活性がとても良い。 propionyl-CoA carboxylase(PCC) complex: AccA2 + PccB + PccE acetyl-CoA carboxylase(ACC) complex: AccA2 + AccB + AccE ACCは基質特異性がゆるく、acetyl-, propionyl-, and butyryl-CoAへの特異性定数はほぼ同じ。 PCCはacetyl-CoAを基質として検出できないが、効率的にbutyryl- and propionyl-CoAをcarboxylateし、特にpropionyl-CoAを好んだ。 配列解析で、polyketide clustersと関連したcarb
- Madu_00050 (AY271660 11790-12206, +): hypothetical protein. 5.4 hypothetical protein
  note: mdp orf-1
  PMID 17918933: Characterization of the maduropeptin biosynthetic gene cluster from Actinomadura madurae ATCC 39144 supporting a unifying paradigm for enediyne biosynthesis. (J Am Chem Soc. , 2007) Curator's comment: Maduropeptin生合成遺伝子クラスターの報告 orf(-1): Glyoxylase/dioxygenase superfamily Maduropeptin生合成遺伝子クラスターは、遺伝子産物の推定機能よりmdpA1からmdpE2までとしている。 このORFについて機能解析はしていない。
- mdpA1 (Madu_00060, AY271660 12362-13396, +): putative glucose-1-phosphate thymidylyltransferase putative dTDP-glucose synthase. madurose; 2.3 modification addition of sugar moiety; EC 2.7.7.24
  PMID 17918933: Characterization of the maduropeptin biosynthetic gene cluster from Actinomadura madurae ATCC 39144 supporting a unifying paradigm for enediyne biosynthesis. (J Am Chem Soc. , 2007) Curator's comment: [PMID:17918933] Maduropeptin生合成遺伝子クラスターの報告 mdpA1: dTDP-1-glucose synthase Maduropeptin生合成遺伝子クラスターは、遺伝子産物の推定機能よりmdpA1からmdpE2までとしている。このORFについて機能解析はしていない。 mdpA1はD-glucose-1-phosphateから始まる5つの酵素反応で形成されるaminosugarの生合成に関与するとしている。 Related Reference ACC Q9ZGC8 NITE Lando_00120 PmId PMID 16039521: Iteratively acting glycosyltransferases involved in the hexasaccharide biosynthesis of landomycin A. (Chem Biol. , 2005) Curator's comment: Streptomyces cyanogenus_lanG NDP-hexose synthetase homolog landomycin生合成遺伝子 lanZ2の機能確認の際に、lanG, lanZ2をE.coliで発現、精製。 LanGのみがD-glucose-1-phosphateを活性化できた。(data not shown) ACC Q8GMI0 NITE C1027_00100 PmId PMID 14987060: Biochemical characterization of the SgcA1 alpha-D-glucopyranosyl-1-phosphate thymidylyltransferase from the enediyne antitumor antibiotic C-1027 biosynthetic pathway and overexpression of sgcA1 in Streptomyces globisporus to improve C-1027 production. (J Nat Prod. , 2004) Curator's comment: Streptomyces globisporus DNTP-glucose synthase C-1027生合成遺伝子 大腸菌にてsgcA1を過剰発現させ、精製し、生化学的(分子量,pH依存性,金属イオン要求性,基質特異性)および酵素学的解析を行った。 精製酵素はalpha-d-glucopyranosyl-1-phosphate thymidylyltransferaseとして特徴付けられ、sgcA1の過剰発現株はC-1027の生産量が向上した。
- mdpL (Madu_00070, AY271660 14848-13466, -): putative monooxygenase. 3.3 modification reduction
  PMID 17918933: Characterization of the maduropeptin biosynthetic gene cluster from Actinomadura madurae ATCC 39144 supporting a unifying paradigm for enediyne biosynthesis. (J Am Chem Soc. , 2007) Curator's comment: Maduropeptin生合成遺伝子クラスターの報告 mdpL: Epoxide hydrolase C-1027, Neocarzinostatinと配列比較して、MdpLはepoxide hydrolaseであるとしている。 Maduropeptin enediyne coreの形成に関与すると推定している。 Related Reference ACC B5M9L6 NITE Lasal_00200 PmId PMID 22506807: Sequential enzymatic epoxidation involved in polyether lasalocid biosynthesis. (J Am Chem Soc. , 2012) PMID 23796908: Biosynthetic machinery of ionophore polyether lasalocid: enzymatic construction of polyether skeleton. (Curr Opin Chem Biol. , 2013) Curator's comment: Blast id37% Streptomyces lasaliensis ATCC 35851_lsd18 Putative epoxidase GenBank,UniprotではATCC31180と登録されているが、clusterの報告論文[PMID:19129623]ではATCC35851であるとされている。 --- [PMID:22506807](2012) Lsd18がprelasalocidのbisepoxylasalocidへのsequential epoxydationに関与するようだ。 酵素学的エポキシ化反応の解析。 --- [PMID:23796908](2013) Lsd18,Lsd19について続報有り。abstract only. ACC B5M9L6 NITE Lasal2_00240 PmId PMID 19025863: Analysis of specific mutants in the lasalocid gene cluster: evidence for enzymatic catalysis of a disfavoured polyether ring closure. (Chembiochem. , 2008) Curator's comment: Blast id37% Streptomyces lasaliensis NRRL3382R(ATCC 31180)_lasC Putative epoxidase S. lasaliensis ATCC31180におけるLasalocid生合成gene clusterの報告。 lasC deletion mutant作製し機能推定している。 flavin-linked epoxidaseをコードしていると予測されているlasCを欠損すると、lasalocidとis
- mdpC8 (Madu_00080, AY271660 15953-14931, -): putative alcohol dehydrogenase. 5.1 general function; EC 1.1.1.1
  PMID 17918933: Characterization of the maduropeptin biosynthetic gene cluster from Actinomadura madurae ATCC 39144 supporting a unifying paradigm for enediyne biosynthesis. (J Am Chem Soc. , 2007) Curator's comment: Maduropeptin生合成遺伝子クラスターの報告 mdpC8: Zn-dependent alcohol dehydrgosenase Eight genes (mdpC to mdpC8 excluding mdpC5)は、L-alpha-tyrosineからの(S)-3-(2-chloro-3-hydroxy-4-methoxyphenyl)-3-hydroxypropionic acid moietyの生合成に関与するとしている。 (S)-beta-hydroxy functionalityはbeta-carbonyl groupの立体特異的な還元によって形成される。この反応の候補としてmdpC8をあげているが機能解析はされていない。 Related Reference ACC P42328 PmId PMID 8020473: A few amino acid substitutions are responsible for the higher thermostability of a novel NAD(+)-dependent bacillar alcohol dehydrogenase. (Eur J Biochem. , 1994) Curator's comment: Bacillus stearothermophilus Alcohol dehydrogenase Alcohol dehydrogenase adh-hTをクローニング、シークエンス。E.coliで発現、精製、ADH活性測定。
- mdpA4 (Madu_00090, AY271660 16169-17389, +): putative NDP-hexose C-3 C-methyltransferase. madurose; 2.3 modification addition of sugar moiety; EC 2.1.1.-
  PMID 17918933: Characterization of the maduropeptin biosynthetic gene cluster from Actinomadura madurae ATCC 39144 supporting a unifying paradigm for enediyne biosynthesis. (J Am Chem Soc. , 2007) Curator's comment: Maduropeptin生合成遺伝子クラスターの報告 mdpA4: C-Methyltransferase mdpA4はD-glucose-1-phosphateから始まる5つの酵素反応で形成されるaminosugarの生合成に関与するとしている。McmC and TylC3を含むC-methyltransferase familyに相同性を示す。 MdpA4はthymidyl 5'-3-methyl-α-D-erythro-pentapyranosyl-4''-ulose diphosphateを形成するために付随するhydroxyl epimerizationとともにS-adenosylmethionine(SAM)からメチル基を取り込む触媒をする、と配列から推測している。 Related Reference ACC P96561 NITE Chlor_00150 PmId PMID 11035791: Deoxysugars in glycopeptide antibiotics: enzymatic synthesis of TDP-L-epivancosamine in chloroeremomycin biosynthesis. (Proc Natl Acad Sci U S A. , 2000) Curator's comment: Amycolatopsis orientalis PCZA361.22 [PMID: 11035791] EvaC(ORF14)を含むdTDP-L-epivancosamine合成に関連する5つのタンパクをE.coliで発現、精製。 これらと基質を組み合わせて反応させ、産物のmass spectrometry and NMRによって各酵素活性、dTDP-L-epivancosamine生合成経路を同定している。 EvaC(ORF14)は、dTDP-3-amino-2,3,6-trideoxy-D-threo-hexopyranos-4-uloseのC-3にequatorialなmethyl基を形成する。 C-3 methyl基をaxialにするのは、この後の反応が関連している。
- mdpC (Madu_00100, AY271660 19089-17470, -): putative FADH2-dependent monooxygenase. two-component system (S)-3-(2-chloro-3-hydroxy-4-methoxyphenyl)-3-hydroxypropionic acid; 3.3 modification reduction
  PMID 17918933: Characterization of the maduropeptin biosynthetic gene cluster from Actinomadura madurae ATCC 39144 supporting a unifying paradigm for enediyne biosynthesis. (J Am Chem Soc. , 2007) Curator's comment: Maduropeptin生合成遺伝子クラスターの報告 GenBankではこのORFはmdpC3 monooxygenaseと登録されているが、論文中ではmdpC monooxygenaseとして記載している。登録間違えか。 mdpC: Monooxygenase Eight genes (mdpC to mdpC8 excluding mdpC5)は、L-alpha-tyrosineからの(S)-3-(2-chloro-3-hydroxy-4-methoxyphenyl)-3-hydroxypropionic acid moietyの生合成に関与するとしている。 MdpCは、4'-hydroxyphenyl-3-ketopropionic acidを水酸化する酵素だと推測している。 機能解析はされていない。 Related Reference ACC Q8GMG6 NITE C1027_00270 PmId PMID 16104723: Biosynthesis of the beta-amino acid moiety of the enediyne antitumor antibiotic C-1027 featuring beta-amino acyl-S-carrier protein intermediates. (J Am Chem Soc. , 2005) PMID 18426211: Characterization of the two-component, FAD-dependent monooxygenase SgcC that requires carrier protein-tethered substrates for the biosynthesis of the enediyne antitumor antibiotic C-1027. (J Am Chem Soc. , 2008) Curator's comment: Streptomyces globisporus Chlorophenol-4-monooxygenase [PMID:16104723] C-1027のbeta-amino acid moiety生合成の報告 SgcC2のFT-MSの結果と、SgcC1のアミノ酸依存性のATP-[32P]PPi exchange dataは、SgcC1が(S)-beta-tyrosine特異的なadenylation enzymeで、SgcCとSgcC3はbeta-aminoacyl-S-SgcC2を基質として利用すると明記あり。 [PMID:18426211] abstのみ SgcCの機能解析 ・two-componentでflavin adenine dinucleotide (FAD)-dependent monooxygenaseであった。 ・基質と結合したSgcC2(peptidyl carrier protein)と共に活性化する。 ・O2とFADH2を要求するhydroxyl
- mdpA3 (Madu_00110, AY271660 20092-19106, -): putative UDP-glucuronic acid decarboxylase. madurose; 2.3 modification addition of sugar moiety
  PMID 17918933: Characterization of the maduropeptin biosynthetic gene cluster from Actinomadura madurae ATCC 39144 supporting a unifying paradigm for enediyne biosynthesis. (J Am Chem Soc. , 2007) Curator's comment: Maduropeptin生合成遺伝子クラスターの報告 mdpA3: Glucuronic acid decarboxylase mdpA3はD-glucose-1-phosphateから始まる5つの酵素反応で形成されるaminosugarの生合成に関与するとしている。配列から機能推定しているのみ。 Related Reference ACC Q8KNF5 NITE Calm_00420 PmId PMID 19290519: Characterization of CalS9 in the biosynthesis of UDP-xylose and the production of xylosyl-attached hybrid compound. (Appl Microbiol Biotechnol. , 2009) PMID 26289554: Characterization of Early Enzymes Involved in TDP-Aminodideoxypentose Biosynthesis en Route to Indolocarbazole AT2433. (Chembiochem. , 2015) Curator's comment: BLAST id61% Micromonospora echinospora_calS9 CalS9 calicheamicin生合成遺伝子 --- [PMID:19290519] CalS9の機能解析論文。 CalS9の特徴付けを3つの方法で調査。 ・NAD+ cofactor存在下でUDP-GlcAを基質として使用し得られた産物のHPLC解析から、UDP-GlcA → UDP-xyloseの経路を確認。 ・UDP-Glc, CalS8, NAD+, CalS9を使用し得られた反応産物のHPLC,ESI-MS解析から、UDP-Glc → UDP-GlcA → UDP-xyloseの反応を確認。 ・thymidyl kinase, acetyl kinase, CalS7, CalS8, CalS9を使用したone-pot assayから得られた産物のHPLC解析から、UMPをスターター基質としてUDP-Glc and UDP-GlcAを経由してUDP-xyloseを形成する経路 (UMP → UDP-Glc, UDP → Glc → UDP-GlcA, UDP-GlcA → UDP-xylose) を確認。 いずれのassayもCalS9がUDP-GlcA decarboxylaseであることを証明した。 --- [PMID: 26289554] CalS9は主な産物として、これまで報告されていたUDP-α-D-xyloseよりも、UDP-4-keto-α-D-xyloseを触媒する。 ACC Q0H2W2 PmId PMID 26289554: Characterization of Early Enzymes Involved in TDP-Aminod
- mdpA2 (Madu_00120, AY271660 21438-20095, -): putative NDP-alpha-D-glucose dehydrogenase. madurose; 2.3 modification addition of sugar moiety; EC 1.1.1.-
  PMID 17918933: Characterization of the maduropeptin biosynthetic gene cluster from Actinomadura madurae ATCC 39144 supporting a unifying paradigm for enediyne biosynthesis. (J Am Chem Soc. , 2007) Curator's comment: Maduropeptin生合成遺伝子クラスターの報告 mdpA2: NDP-glucose dehydrogenase mdpA2は、D-glucose-1-phosphateから始まり5つの酵素反応で形成されるaminosugarの生合成に関与するとしている。AA配列から機能推定しているのみ。 Related Reference ACC Q8KNF6 NITE Calm_00410 PmId PMID 12404643: On the origin of deoxypentoses: evidence to support a glucose progenitor in the biosynthesis of calicheamicin. (Chembiochem. , 2002) PMID 26240141: Structural Characterization of CalS8, a TDP-alpha-D-Glucose Dehydrogenase Involved in Calicheamicin Aminodideoxypentose Biosynthesis. (J Biol Chem. , 2015) Curator's comment: BLAST id52% Micromonospora echinospora_calS8 CalS8 calicheamicin生合成遺伝子 --- [PMID:12404643] CalS8の機能解析報告 calS8を大腸菌にて過剰発現させ、精製し機能解析を行っている。 精製酵素のkineticsは他のUDP-alpha-D-glucose dehydrogenase(UDPGlcDH)と一致する一方で、基質としてUDP-alpha-D-glucose and dTDP-alpha-D-glucoseを効率的に利用できることを示した。二次代謝に関与するUDPGlcDHsのなかでは初めての報告。CalS8はNAD+ dependent。 UDPGlcDHではArgが基質特異性を決定する残基であり、GDPManDHはlysineが保存されているのが特徴。CalS8は、Argに対応するアミノ酸残基がLys340であった。しかし、GDPManDH activityは示さなかった。 --- [PMID: 26240141] CalS8の活性測定と構造解明。 CalS8はUDP-GlcよりもdTDP-Glcを15倍以上好む。 aminopentosyltransferase CalG4での報告と併せてcalicheamicin aminopentose経路がdTDP-sugar-dependentな過程であるという支持は高まるが、CalS9(UDP-alpha-D-glucuronic acid decarboxylase)での報告とは対比する。 ACC Q0H2W3 PmId PMID 26289554: Characterization of Early Enzymes In
- mdpA5 (Madu_00130, AY271660 22661-21450, -): putative NDP-hexose C-4 aminotransferase. madurose; 2.3 modification addition of sugar moiety; EC 2.6.1.-
  PMID 17918933: Characterization of the maduropeptin biosynthetic gene cluster from Actinomadura madurae ATCC 39144 supporting a unifying paradigm for enediyne biosynthesis. (J Am Chem Soc. , 2007) Curator's comment: Maduropeptin生合成遺伝子クラスターの報告 mdpA5: Aminotransferase mdpA5は、D-glucose-1-phosphateから始まり5つの酵素反応で形成されるaminosugarの生合成に関与するとしている。 dTDP-4-amino-4-deoxy-3-methyl-beta-D-riboseを導くtransaminationを触媒すると推測。 配列から機能推定しているのみ。 Related Reference ACC Q9ALN9 NITE Spino_00040 PmId PMID 15913355: Characterization of protein encoded by spnR from the spinosyn gene cluster of Saccharopolyspora spinosa: mechanistic implications for forosamine biosynthesis. (J Am Chem Soc. , 2005) PMID 18345667: In vitro characterization of the enzymes involved in TDP-D-forosamine biosynthesis in the spinosyn pathway of Saccharopolyspora spinosa. (J Am Chem Soc. , 2008) Curator's comment: Saccharopolyspora spinosa_spnR Probable aminotransferase id56%, 1e-118 -- [PMID: 15913355]abstract spnRをE.coliで発現、精製、特徴づけ。 -- [PMID: 18345667] D-forosamine生合成に関連するspnO, N, Q, R, and Sのクローニング、特徴づけ。 使用している株はNRRL 18537. SpnRの予測基質13は不安定なので、phosphonate mimic 24を用いて検討。 4-keto product 27が産生され、この産物はSpnRで24に変換される。 また、SpnQとの連続反応で天然基質からの反応も示されている。 C-3にOH基があってもC-4でのtransaminationができる。
- mdpJ (Madu_00140, AY271660 23104-22658, -): hypothetical protein. 5.4 hypothetical protein
  PMID 17918933: Characterization of the maduropeptin biosynthetic gene cluster from Actinomadura madurae ATCC 39144 supporting a unifying paradigm for enediyne biosynthesis. (J Am Chem Soc. , 2007) Curator's comment: Maduropeptin生合成遺伝子クラスターの報告 mdpJ: Unknown C-1027, Neocarzinostatin生合成遺伝子との相同性より、MdpJはunknown proteinであり、Maduropeptin enediyne coreの形成に関与すると推定している。機能解析はされていない。
- mdpD2 (Madu_00150, AY271660 24329-23145, -): putative oxidoreductase. 5.1 general function
  PMID 17918933: Characterization of the maduropeptin biosynthetic gene cluster from Actinomadura madurae ATCC 39144 supporting a unifying paradigm for enediyne biosynthesis. (J Am Chem Soc. , 2007) Curator's comment: Maduropeptin生合成遺伝子クラスターの報告 mdpD2: Oxidoreductase 本文中特に記述なし。 Related Reference ACC Q6PV90 PmId PMID 15357313: Molecular cloning and identification of a novel oxygenase gene specifically induced during the growth of Rhodococcus sp. strain T104 on limonene. (J Microbiol. , 2004) Curator's comment: Rhodococcus sp. T104 Indole oxygenase limonene degradationとindigo-producing abilityとの関連を見いだし、これに関与する8,842-bp genomic DNA regionの配列解析を行ったところ、そのうちのひとつがindoleからindigo (a blue pigment)を生成する反応に関与するindole oxygenaseであった。
- mdpB1 (Madu_00160, AY271660 24584-25630, +): 6-methylsalicylyl-CoA C-3 C-methyltransferase. 3,6-dimethylsalicylic acid; 3.2 modification methylation; EC 2.1.1.-
  PMID 17918933: Characterization of the maduropeptin biosynthetic gene cluster from Actinomadura madurae ATCC 39144 supporting a unifying paradigm for enediyne biosynthesis. (J Am Chem Soc. , 2007) PMID 20718468: Enediyne antitumor antibiotic maduropeptin biosynthesis featuring a C-methyltransferase that acts on a CoA-tethered aromatic substrate. (J Am Chem Soc. , 2010) Curator's comment: Maduropeptin生合成遺伝子クラスターの報告 mdpB1: C-Methyltransferase MdpB,MdpB1,MdpB2が3,6-dimethylsalicylyl-CoA biosynthesisに関与するとしている。MdpB3がenedyine coreへの3,6-dimethylsalicylic acid moietyの付着に関与するとしている。 MdpB1はS-adenosylmethionine binding motifを持っており、3,6-dimethylsalicylic acid産生のためのC-methyltransferase activityを触媒すると推測している。 機能推定は配列解析から。 [PMID:20718468] MdpB1,MdpB2の機能解析 mdpB1を大腸菌にて過剰発現・精製し、6-methylsalicylic acidを合成したことを確認した。実験した全ての条件下でS-adenosyl-L-methionine存在下で6-methylsalicylic acidをメチル化出来なかったことから、提案してきた経路を改変する必要性を認めた。 MdpB2についても大腸菌で発現・精製し、in vitroで予測されたCoA ligase activityを確かめた。ATP or CoA存在下でMdpB2とともに6-methylsalicylic acidをincubaeさせると、新規産物が得られた。これは、CoA thioesterと一致した。つまり、MdpB2はMdpB1よりも以前に反応することを示した。 反応速度論的解析により、MdpB1はCoA-tethered aromatic substrateに特異的なC-methyltransferaseであることを示した。 Related Reference ACC C0JWB3 NITE Polk_00180 PmId PMID 19266534: Organisation of the biosynthetic gene cluster and tailoring enzymes in the biosynthesis of the tetracyclic quinone glycoside antibiotic polyketomycin. (Chembiochem. , 2009) Curator's comment: Streptomyces diastatochromogenes_pokMT1 PokMT1 polyketomycin生合成clusterの解析論文
- mdpB (Madu_00170, AY271660 25704-30947, +): polyketide synthase putative 6-methylsalicylic acid synthase. iterative 3,6-dimethylsalicylic acid; 1.1 PKS; EC 2.3.1.165
  modules and substrates: B1 acetyl-CoA; malonyl-CoA
  domain order (lower case is inactive): KS - AT - TH - KR - ACP
  PMID 17918933: Characterization of the maduropeptin biosynthetic gene cluster from Actinomadura madurae ATCC 39144 supporting a unifying paradigm for enediyne biosynthesis. (J Am Chem Soc. , 2007) Curator's comment: Maduropeptin生合成遺伝子クラスターの報告 mdpB: 6-Methylsalicylic acid synthase iterative PKS: KS-AT-KR-DH-ACP MdpB,MdpB1,MdpB2が3,6-dimethylsalicylyl-CoA biosynthesisに関与するとしている。MdpB3がenedyine coreへの3,6-dimethylsalicylic acid moietyの付着に関与するとしている。 機能推定は配列解析から。 Related Reference ACC Q0R4P8 NITE Chth_00060 PmId PMID 16793515: Genetic characterization of the chlorothricin gene cluster as a model for spirotetronate antibiotic biosynthesis. (Chem Biol. , 2006) PMID 16677607: Cloning and characterization of a bacterial iterative type I polyketide synthase gene encoding the 6-methylsalicyclic acid synthase. (Biochem Biophys Res Commun. , 2006) PMID 20534347: Insights into bacterial 6-methylsalicylic acid synthase and its engineering to orsellinic acid synthase for spirotetronate generation. (Chem Biol. , 2010) PMID 26833898: Insights into 6-Methylsalicylic Acid Bio-assembly by Using Chemical Probes. (Angew Chem Int Ed Engl. , 2016) Curator's comment: BLAST id53% Streptomyces antibioticus_chlB1 ChlB1 --- [PMID: 16793515] chlorothricin(CHL) gene clusterに関する文献。 chlB1(1,756 aa): Type I PKS: KS-AT-KR-DH-ACP chlB1にはtype I PKS domainが存在することが示されており、chlB1の不活化変異株を作成し、その生産物をLC-MS, HR-MSを使って、CHLではなく、methylsalicylic acid moietyが欠損しているdesmethylsalicyloyl CHL(DM-CHL)であることを確認している。 また、このchlB1不活化変異株にchlB1
- mdpB2 (Madu_00180, AY271660 30944-32590, +): 6-methylsalicylic acid--CoA ligase 6-methylsalicylyl-CoA synthetase. 3,6-dimethylsalicylic acid; 3.4 other modification
  PMID 17918933: Characterization of the maduropeptin biosynthetic gene cluster from Actinomadura madurae ATCC 39144 supporting a unifying paradigm for enediyne biosynthesis. (J Am Chem Soc. , 2007) PMID 20718468: Enediyne antitumor antibiotic maduropeptin biosynthesis featuring a C-methyltransferase that acts on a CoA-tethered aromatic substrate. (J Am Chem Soc. , 2010) Curator's comment: [PMID:17918933(2007)] Maduropeptin生合成遺伝子クラスターの報告 mdpB2: Adenylate Ligase MdpB,MdpB1,MdpB2が3,6-dimethylsalicylyl-CoA biosynthesisに関与するとしている。MdpB3がenedyine coreへの3,6-dimethylsalicylic acid moietyの付着に関与するとしている。 MdpB2は最後に3,6-dimethylsalicylyl-CoA thioesterを産生するためにfree acidを利用すると推測された。MdpB1ともっともホモロジーが高いのはnaphthoic acid-CoA ligaseとして機能解析されたNcsB2。 [PMID:20718468] MdpB1,MdpB2の機能解析 in vitroでMdpB1は基質として6-methylsalicylic acidを認識するC-methyltransferase だと同定した。mdpB1を大腸菌にて過剰発現・精製し、6-methylsalicylic acidを合成したことを確認した。実験した全ての条件下でS-adenosyl-L-methionine存在下で6-methylsalicylic acidをメチル化出来なかったことから、提案してきた経路を改変する必要性を認めた。 MdpB2についても大腸菌で発現・精製し、in vitroで予測されたCoA ligase activityを確かめた。ATP or CoA存在下でMdpB2とともに6-methylsalicylic acidをincubateさせると、新規産物が得られた。これは、CoA thioesterと一致した。つまり、MdpB2はMdpB1よりも以前に反応することを示した。 反応速度論的解析より、MdpB2は様々なsalicylic acidsを活性化できる雑多なCoA ligaseであることが判明した。